Pathway figure: Schematic diagram showing the mechanisms of action of cordycepin based on the findings of this study
Paper: Cordycepin induces human lung cancer cell apoptosis by inhibiting nitric oxide mediated ERK/Slug signaling pathway. Jung Hoo Hwang, et al. Am J Cancer Res. 2017;7(3):417-432. PMC5385633, F7

Caption: Schematic diagram showing the mechanisms of action of cordycepin based on the findings of this study. LPS-induced inflammatory microenvironment could stimulate the expression of TNF-α, CCL5, IL-1b, IL-6, IL-8 and upregulate p-ERK and Slug. Cordycepin mediates Bax-induced apoptotic regulation of ERK/Slug through GSK3β activation by downregulating NO production.
